Curated chemical-gene interactions, Comparative Toxicogenomics Database
Organism: Homo sapiens

Interactions in context:
- [the compound co-treated with SSTR2 protein] inhibits the reaction [Colforsin results in increased chemical synthesis of Cyclic AMP] (PMID 22056254)
- SSTR2 protein binds to and results in increased uptake of the compound (PMID 22056254)
- TP53 protein affects the localization of the compound (PMID 22056254)

Compound: 64Cu-CB-TE2A-Y3-TATE (MeSH C573097)
